Relations of Homo sapiens CNTNAP3C in Comparative Toxicogenomics Database, through Pathway Commons

CNTNAP3C is affected by ethylparaben [PMID 37690743]; sodium arsenite [PMID 34032870].